Organism: Halomonas elongata (strain ATCC 33173 / DSM 2581 / NBRC 15536 / NCIMB 2198 / 1H9)

Sub-pathway: L-ectoine from L-aspartate 4-semialdehyde
Step 1 of 3: Diaminobutyrate--2-oxoglutarate transaminase, gene ectB (HELO_2589), UniProt O52250, EC 2.6.1.76
  L-2,4-diaminobutanoate + 2-oxoglutarate = L-aspartate 4-semialdehyde + L-glutamate [RHEA:11160] PMID:9864317
  Cofactors: pyridoxal 5'-phosphate
Step 2 of 3: L-2,4-diaminobutyric acid acetyltransferase, gene ectA (HELO_2588), UniProt O52249, EC 2.3.1.178
  L-2,4-diaminobutanoate + acetyl-CoA = (2S)-4-acetamido-2-aminobutanoate + CoA + H(+) [RHEA:16901] PMID:9864317
  Function: Catalyzes the acetylation of L-2,4-diaminobutyrate (DABA) to gamma-N-acetyl-alpha,gamma-diaminobutyric acid (ADABA) with acetyl coenzyme A. Does not acetylate amino acids like GABA, L-ornithine, L-lysine and L-aspartate.
Step 3 of 3: L-ectoine synthase, gene ectC (HELO_2590), UniProt O52251, EC 4.2.1.108
  (2S)-4-acetamido-2-aminobutanoate = L-ectoine + H2O [RHEA:17281] PMID:9864317
  Regulation: Seems to require potassium ions for its activity and stability. Slightly inhibited by N-ethylmaleimide.

Pathway: ectoine biosynthesis (amine and polyamine biosynthesis) in Halomonas elongata (strain ATCC 33173 / DSM 2581 / NBRC 15536 / NCIMB 2198 / 1H9).
